Pathway: fatty acid beta-oxidation
Organism: Salmonella paratyphi A (strain ATCC 9150 / SARB42)

Class: Lipid metabolism

Member: 3-ketoacyl-CoA thiolase, gene fadA (SPA3822), UniProt Q5PKQ3, EC 2.3.1.16
  an acyl-CoA + acetyl-CoA = a 3-oxoacyl-CoA + CoA [RHEA:21564]
  Location: Cytoplasm
  Function: Catalyzes the final step of fatty acid oxidation in which acetyl-CoA is released and the CoA ester of a fatty acid two carbons shorter is formed.
  Evidence for the pathway: by sequence model
Member: Fatty acid oxidation complex subunit alpha, gene fadB (SPA3823), UniProt Q5PKQ2, EC 4.2.1.17, 5.1.2.3, 5.3.3.8, 1.1.1.35
  a (3S)-3-hydroxyacyl-CoA + NAD(+) = a 3-oxoacyl-CoA + NADH + H(+) [RHEA:22432]
  a (3S)-3-hydroxyacyl-CoA = a (2E)-enoyl-CoA + H2O [RHEA:16105]
  a 4-saturated-(3S)-3-hydroxyacyl-CoA = a (3E)-enoyl-CoA + H2O [RHEA:20724]
  (3S)-3-hydroxybutanoyl-CoA = (3R)-3-hydroxybutanoyl-CoA [RHEA:21760]
  a (3Z)-enoyl-CoA = a 4-saturated (2E)-enoyl-CoA [RHEA:45900]
  a (3E)-enoyl-CoA = a 4-saturated (2E)-enoyl-CoA [RHEA:45228]
  Evidence for the pathway: by sequence model
Member: 3-ketoacyl-CoA thiolase, gene fadI (SPA0475), UniProt Q5PCX7, EC 2.3.1.16
  an acyl-CoA + acetyl-CoA = a 3-oxoacyl-CoA + CoA [RHEA:21564]
  Location: Cytoplasm
  Function: Catalyzes the final step of fatty acid oxidation in which acetyl-CoA is released and the CoA ester of a fatty acid two carbons shorter is formed.
  Evidence for the pathway: by sequence model
Member: Fatty acid oxidation complex subunit alpha, gene fadJ (SPA0476), UniProt Q5PCX6, EC 4.2.1.17, 5.1.2.3, 1.1.1.35
  a (3S)-3-hydroxyacyl-CoA = a (2E)-enoyl-CoA + H2O [RHEA:16105]
  a 4-saturated-(3S)-3-hydroxyacyl-CoA = a (3E)-enoyl-CoA + H2O [RHEA:20724]
  a (3S)-3-hydroxyacyl-CoA + NAD(+) = a 3-oxoacyl-CoA + NADH + H(+) [RHEA:22432]
  (3S)-3-hydroxybutanoyl-CoA = (3R)-3-hydroxybutanoyl-CoA [RHEA:21760]
  Location: Cytoplasm
  Evidence for the pathway: by sequence model
